Reaction: monacolin L carboxylate + a reduced flavin + O2 = monacolin J carboxylate + an oxidized flavin + H2O
Not balanced or not checked.
Compounds:
- monacolin L carboxylate (MNXM145623; chebi:79044), C19H29O4, charge -1, SMILES C[C@H]1C=C2C=C[C@H](C)[C@H](CC[C@@H](O)C[C@@H](O)CC(=O)[O-])[C@H]2CC1
- a reduced flavin (MNXM728238; chebi:62787), C12H11N4O2*, charge 0, SMILES [*]N1C2=CC(C)=C(C)C=C2NC2=C1NC(=O)NC2=O
- O2 (MNXM735438; chebi:15379), O2, charge 0, SMILES O=O
- monacolin J carboxylate (MNXM145769; chebi:79035), C19H29O5, charge -1, SMILES C[C@H]1C=C2C=C[C@H](C)[C@H](CC[C@@H](O)C[C@@H](O)CC(=O)[O-])[C@H]2[C@@H](O)C1
- an oxidized flavin (MNXM729100; chebi:60531), C12H8N4O2*, charge -1, SMILES [*]N1C2=CC(C)=C(C)C=C2N=C2C(=O)[N-]C(=O)N=C21
- H2O (WATER; mnx:WATER), H2O, charge 0, SMILES [H]O[H]

The same reaction in each source database:
- MetaCyc: monacolin L acid + dioxygen + a reduced [NADPH-hemoprotein reductase] => monacolin J acid + an oxidized [NADPH-hemoprotein reductase] + H2O

Names: monacolin L hydroxylase
EC numbers: 1.14.14.125 (monacolin L hydroxylase)
Source identifiers: MetaCyc RXN-15674
MetaNetX MNXR150918
